Candidate Homo sapiens genes, from OCR of the figure and alias matching: PC, GRIP1, DGKK, ARC, MAP1B, GSK3B, MTOR, EIF4E, EEF2K

Caption: Mechanistic map of the signaling pathways involved in local translation mediated by class I mGluRs in neurons. The biochemical reactions were edited in the Cell Designer format, that ascribes to each reaction and molecular species a precise semantics, as developed in the legend. Signaling proteins are in light green, RNAs are in dark green, proteins of the translational machinery are in pink, receptors are in yellow, small molecules are in orange, fragile X mental retardation protein (FMRP) is highlighted in blue, transducing mechanisms are in purple (PKC is activated via Gq). Plain lines indicate direct reactions, while dashed lines indicate indirect ones. All the reactions shown on this figure have been published and are discussed in the text.
Paper: G Protein-Coupled Receptors As Regulators of Localized Translation: The Forgotten Pathway?. Aurélie Tréfier, et al. Front Endocrinol (Lausanne). 2018;9:17. PMC5801404, Figure 2
Pathway figure: Mechanistic map of the signaling pathways involved in local translation mediated by class I mGluRs in neurons
